Pathway figure: Proposed model for dysregulated mGluR signaling in FXS
Paper: Excess Phosphoinositide 3-Kinase Subunit Synthesis and Activity as a Novel Therapeutic Target in Fragile X Syndrome. Christina Gross, et al. J Neurosci. 2010 Aug 11;30(32):10624-10638. PMC2924772, F8

Caption: Proposed model for dysregulated mGluR signaling in FXS. A, B Regulation of the gp1 mGluR-dependent signal pathways PLC/ERK and PI3K/mTOR in WT. A, Under basal conditions, FMRP puts the break on PI3K activity. This is partially attributable to FMRP-mediated repression of p110β mRNA translation and synaptic localization of the catalytic subunit p110β (1). Additional mechanisms might include regulation of p110β-modulating subunits such as p85β (2) and PIKE (3) by FMRP. B, gp1 mGluR-mediated activation of PLC and PI3K pathways at the synapse. PLC and PI3K share the same substrate PIP2 in the membrane to produce either IP3 and DAG, or PIP3, respectively. The PLC product DAG can activate PKC, leading to induction of the mitogen-activate protein kinase kinase (MEK)/ERK pathway, whereas the PI3K product PIP3 recruits PH-containing kinases PDK1 and Akt to the membrane, thereby inducing their phosphorylation followed by activation of downstream signaling molecules including mTOR. Both pathways induce protein synthesis. During gp1 mGluR stimulation, PLC is activated by small G-proteins. PI3K was shown to be activated by at least two different mechanisms, the Homer–PIKE complex (4) and small G-proteins (5). Furthermore, gp1 mGluR stimulation leads to transient removal of FMRP-mediated translational inhibition by dephosphorylation of FMRP (; , ). We hypothesize that, during this time window, synapses experience a twofold “boost” of PI3K activity composed of newly synthesized catalytic p110β subunits (1) as well as activation of preexisting and newly synthesized PI3K subunit molecules via PIKE and G-proteins (4 and 5). Together, enhanced ERK and PI3K activity lead to increased synaptic protein synthesis. C, The “molecular brake” FMRP is absent in Fmr1 KO, and FMRP-mediated inhibition of p110β translation and PI3K activity is removed constitutively. Increased p110β protein levels at synapses (1), which can be activated by basal levels of mGluR signaling (4 and 5), contribute to exaggerated PI3K signaling. Additionally, PI3K activity could be increased by dysregulation of p110β-modulating subunits (2 and 3), especially PIKE, in the absence of FMRP. DHPG-mediated transient increase in p110β protein expression is abolished and may partially account for loss of gp1 mGluR-dependent activation of PI3K signaling. Loss of this combined “brake” on PI3K signaling in FXS would elevate PI3K-dependent protein synthesis to a saturated level, which cannot be further increased by gp1 mGluR stimulation.
